EC 5.3.1.14: L-rhamnose isomerase (BRENDA) (part 1 of 3)
BRENDA pathways: degradation of hexoses; degradation of pentoses
KEGG pathways: Fructose and mannose metabolism; Microbial metabolism in diverse environments; Pentose and glucuronate interconversions
MetaCyc pathways: L-arabinose degradation I; L-lyxose degradation; L-rhamnose degradation I

Protein in Pseudomonas stutzeri: L-RhI (Q75WH8) [Leang 2004a, Yoshida 2006, Yoshida 2010a, Wu 2009, Yoshida 2010b, Yoshida 2013]; studied in [Leang 2004b, Granstroem 2005, Menavuvu 2006, Yoshida 2007]
Natural substrates and products in Pseudomonas stutzeri: L-Rhamnose <=> L-Rhamnulose [Yoshida 2006, Menavuvu 2006, Yoshida 2007, Yoshida 2010a, Wu 2009, Yoshida 2013]; D-psicose -> D-allose [Menavuvu 2006]; D-allose <=> D-psicose [Yoshida 2007]
Substrates and products in Pseudomonas stutzeri: D-Allose -> ? [Leang 2004a]; D-altrose -> ? [Leang 2004a]; D-Arabinose -> ? [Leang 2004a]; D-glucose -> ? [Leang 2004a]; D-Ribose -> ? [Leang 2004a]; D-Xylose -> ? [Leang 2004a]; L-lyxose -> ? [Leang 2004a]; L-mannose -> ? [Leang 2004a]; L-Rhamnose -> L-Rhamnulose [Leang 2004a]; L-xylose -> ? [Leang 2004a]; D-allose -> D-psicose + D-altrose [Leang 2004b]; D-altrose <=> D-psicose + D-altrose [Leang 2004b]; D-arabinose <=> D-ribulose + D-ribose [Leang 2004b]; D-erythrose <=> D-erythrulose + D-threose [Leang 2004b]; D-galactose <=> D-tagatose [Leang 2004b]; D-glucose <=> D-fructose + D-mannose [Leang 2004b]; D-gulose <=> D-sorbose [Leang 2004b]; D-lyxose <=> D-xylulose + D-xylose [Leang 2004b]; D-ribose <=> D-ribulose + D-arabinose [Leang 2004b]; D-threose <=> D-erythrulose + D-erythrose [Leang 2004b]; D-xylose <=> D-xylulose + D-lyxose [Leang 2004b]; L-arabinose <=> L-ribulose [Leang 2004b]; L-erythrose <=> L-erythrulose + L-threose [Leang 2004b]; L-galactose <=> L-tagatose + L-talose [Leang 2004b]; L-glucose <=> L-fructose + L-mannose [Leang 2004b]; L-lyxose <=> L-xylulose + L-xylose [Leang 2004b]; L-mannose <=> L-fructose + L-glucose [Leang 2004b]; L-rhamnulose <=> L-rhamnulose [Leang 2004b]; L-ribose <=> L-ribulose + L-arabinose [Leang 2004b]; L-threose <=> L-erythrulose + L-erythrose [Leang 2004b]; L-xylose <=> L-xylulose + L-lyxose [Leang 2004b]; L-Rhamnose <=> L-Rhamnulose (L-RhI catalyzes not only the reversible isomerization of L-rhamnose to L-rhamnulose, but also isomerization between various rare aldoses and ketoses) [Yoshida 2006]; the Pseudomonas stutzeri enzyme shows a broader substrate specificity compared to the enzyme from Escherichia coli, overview [Yoshida 2006]; D-psicose -> D-allose (product: the product mixture contains 25% D-allose, 8% D-altrose, and 67% D-psicose) [Menavuvu 2006]; substrate binding structue, overview, L-RhI can efficiently catalyze the isomerization between various aldoses and ketoses, showing a broad substrate specificity compared to L-RhI from Escherichia coli, relationship between structure and substrate specificity, overview, the beta1-alpha1 loop, Gly60ΒArg76, of L-RhI is involved in the substrate binding of a neighbouring molecule [Yoshida 2007]; D-allose -> D-psicose [Yoshida 2010a, Wu 2009]; D-ribose -> D-ribulose [Wu 2009]; L-lyxose -> L-xylulose [Wu 2009]; L-Mannose -> L-Fructose [Wu 2009]; D-allose <=> D-psicose [Yoshida 2010b, Yoshida 2013]; D-ribose <=> D-ribulose [Yoshida 2010b]
Substrates and products in Pseudomonas stutzeri: L-Rhamnose <=> L-Rhamnulose [Yoshida 2010b]; the enzyme recognizes substrates at C2 and C3 but not at C4 and C5 [Yoshida 2010b]
Metals and ions in Pseudomonas stutzeri: Al3+ (1 mM, activates to 104% of control) [Leang 2004b]; Li+ (1 mM, activates to 106% of control) [Leang 2004b]; Mn2+ (1 mM, activates to 112% of control) [Leang 2004b]; Co2+ [Yoshida 2010a]; Cu2+ [Yoshida 2010a]; Mn2+ [Yoshida 2010a, Wu 2009]; Zn2+ [Yoshida 2010a, Wu 2009]; Ni2+ [Wu 2009]
Inhibitors (-) in Pseudomonas stutzeri: Ag+ (1 mM, complete inhibition) [Leang 2004b]; Ba2+ (1 mM, 97% inhibition) [Leang 2004b]; Ca2+ (1 mM, 88% inhibition) [Leang 2004b]; Co2+ (1 mM, 79% inhibition) [Leang 2004b]; Cu2+ (1 mM, 61% inhibition) [Leang 2004b]; EDTA (1 mM, 98% inhibition) [Leang 2004b]; Fe2+ (1 mM, complete inhibition) [Leang 2004b]; Mg2+ (1 mM, 45% inhibition) [Leang 2004b]; Na+ (1 mM, 12% inhibition) [Leang 2004b]; Ni2+ (1 mM, 97% inhibition) [Leang 2004b]; Zn2+ (1 mM, 89% inhibition) [Leang 2004b]
KM in Pseudomonas stutzeri: 11.9 mM for L-rhamnose (50°C, pH 9.0, recombinant enzyme) [Leang 2004a]; 38.5 mM for D-ribose (50°C, pH 9.0, recombinant enzyme) [Leang 2004a]; 42 mM for D-allose (50°C, pH 9.0, recombinant enzyme) [Leang 2004a]; 55 mM for L-rhamnose (50°C, pH 9.0, intrinsic enzyme from Pseudomonas stutzeri) [Leang 2004a]; 55.5 mM for L-Mannose (50°C, pH 9.0, recombinant enzyme) [Leang 2004a]; 61.7 mM for L-Lyxose (50°C, pH 9.0, recombinant enzyme) [Leang 2004a]; 71 mM for D-altrose (50°C, pH 9.0, recombinant enzyme) [Leang 2004a]; 127.4 mM for D-arabinose (50°C, pH 9.0, recombinant enzyme) [Leang 2004a]; 203 mM for L-Xylose (50°C, pH 9.0, recombinant enzyme) [Leang 2004a]; 250 mM for D-xylose (50°C, pH 9.0, recombinant enzyme) [Leang 2004a]; 564 mM for D-glucose (50°C, pH 9.0, recombinant enzyme) [Leang 2004a]; 11 mM for L-rhamnulose [Leang 2004b]; 38 mM for D-ribose [Leang 2004b]; 42 mM for D-allose [Leang 2004b]; 54 mM for L-Mannose [Leang 2004b]; 61 mM for L-Lyxose [Leang 2004b]; 71 mM for D-altrose [Leang 2004b]; 127 mM for D-arabinose [Leang 2004b]; 202 mM for L-Xylose [Leang 2004b]; 250 mM for D-xylose [Leang 2004b]; 564 mM for D-glucose [Leang 2004b]; 7.9 mM for L-rhamnose (mutant enzyme S329L, in 50 mM glycine-NaOH buffer (pH 9.0), 1 mM MnCl2, at 35°C) [Yoshida 2010b]; 12.2 mM for L-rhamnose (mutant enzyme S329K, in 50 mM glycine-NaOH buffer (pH 9.0), 1 mM MnCl2, at 35°C) [Yoshida 2010b]; 18.5 mM for L-rhamnose (mutant enzyme S329A, in 50 mM glycine-NaOH buffer (pH 9.0), 1 mM MnCl2, at 35°C) [Yoshida 2010b]; 19.4 mM for L-rhamnose (wild type enzyme, in 50 mM glycine-NaOH buffer (pH 9.0), 1 mM MnCl2, at 35°C) [Yoshida 2010b]; 24.2 mM for L-rhamnose (mutant enzyme S329F, in 50 mM glycine-NaOH buffer (pH 9.0), 1 mM MnCl2, at 35°C) [Yoshida 2010b]; 25.9 mM for D-allose (mutant enzyme S329A, in 50 mM glycine-NaOH buffer (pH 9.0), 1 mM MnCl2, at 35°C) [Yoshida 2010b]; 33.9 mM for D-allose (mutant enzyme S329K, in 50 mM glycine-NaOH buffer (pH 9.0), 1 mM MnCl2, at 35°C) [Yoshida 2010b]; 35.6 mM for D-allose (mutant enzyme S329L, in 50 mM glycine-NaOH buffer (pH 9.0), 1 mM MnCl2, at 35°C) [Yoshida 2010b]; 39.1 mM for D-ribose (mutant enzyme S329F, in 50 mM glycine-NaOH buffer (pH 9.0), 1 mM MnCl2, at 35°C) [Yoshida 2010b]; 44.4 mM for D-ribose (mutant enzyme S329A, in 50 mM glycine-NaOH buffer (pH 9.0), 1 mM MnCl2, at 35°C) [Yoshida 2010b]; 44.7 mM for D-allose (wild type enzyme, in 50 mM glycine-NaOH buffer (pH 9.0), 1 mM MnCl2, at 35°C) [Yoshida 2010b]
KM in Pseudomonas stutzeri: 53.3 mM for D-allose (mutant enzyme S329F, in 50 mM glycine-NaOH buffer (pH 9.0), 1 mM MnCl2, at 35°C) [Yoshida 2010b]; 65.6 mM for D-ribose (mutant enzyme S329L, in 50 mM glycine-NaOH buffer (pH 9.0), 1 mM MnCl2, at 35°C) [Yoshida 2010b]; 67.3 mM for D-ribose (mutant enzyme S329K, in 50 mM glycine-NaOH buffer (pH 9.0), 1 mM MnCl2, at 35°C) [Yoshida 2010b]; 85.1 mM for D-ribose (wild type enzyme, in 50 mM glycine-NaOH buffer (pH 9.0), 1 mM MnCl2, at 35°C) [Yoshida 2010b]; 0.92 mM for L-rhamnose (wild type enzyme, pH and temperature not specified in the publication) [Yoshida 2013]; 2.7 mM for D-allose (wild type enzyme, pH and temperature not specified in the publication) [Yoshida 2013]; 9.4 mM for L-rhamnose (mutant enzyme H101N, pH and temperature not specified in the publication) [Yoshida 2013]; 60 mM for D-allose (mutant enzyme H101N, pH and temperature not specified in the publication) [Yoshida 2013]
kcat in Pseudomonas stutzeri: 0.017 s-1 for L-Xylose [Leang 2004b]; 0.024 s-1 for D-glucose [Leang 2004b]; 0.05 s-1 for D-altrose [Leang 2004b]; 0.17 s-1 for D-arabinose [Leang 2004b]; 33 s-1 for D-xylose [Leang 2004b]; 900 s-1 for L-Lyxose [Leang 2004b]; 1000 s-1 for L-Mannose [Leang 2004b]; 1717 s-1 for L-rhamnulose [Leang 2004b]; 2500 s-1 for D-allose [Leang 2004b]; 3150 s-1 for D-ribose [Leang 2004b]; 1.7 s-1 for D-ribose (mutant enzyme S329F, in 50 mM glycine-NaOH buffer (pH 9.0), 1 mM MnCl2, at 35°C) [Yoshida 2010b]; 1.8 s-1 for D-ribose (mutant enzyme S329K, in 50 mM glycine-NaOH buffer (pH 9.0), 1 mM MnCl2, at 35°C) [Yoshida 2010b]; 2.7 s-1 for D-allose (mutant enzyme S329K, in 50 mM glycine-NaOH buffer (pH 9.0), 1 mM MnCl2, at 35°C) [Yoshida 2010b]; 3.3 s-1 for D-ribose (mutant enzyme S329L, in 50 mM glycine-NaOH buffer (pH 9.0), 1 mM MnCl2, at 35°C) [Yoshida 2010b]; 3.8 s-1 for D-allose (mutant enzyme S329F, in 50 mM glycine-NaOH buffer (pH 9.0), 1 mM MnCl2, at 35°C) [Yoshida 2010b]; 5.1 s-1 for L-rhamnose (mutant enzyme S329K, in 50 mM glycine-NaOH buffer (pH 9.0), 1 mM MnCl2, at 35°C) [Yoshida 2010b]; 7.4 s-1 for D-allose (mutant enzyme S329A, in 50 mM glycine-NaOH buffer (pH 9.0), 1 mM MnCl2, at 35°C) [Yoshida 2010b]; 8.9 s-1 for D-ribose (mutant enzyme S329A, in 50 mM glycine-NaOH buffer (pH 9.0), 1 mM MnCl2, at 35°C) [Yoshida 2010b]; 9.8 s-1 for D-allose (mutant enzyme S329L, in 50 mM glycine-NaOH buffer (pH 9.0), 1 mM MnCl2, at 35°C) [Yoshida 2010b]; 11.4 s-1 for D-ribose (wild type enzyme, in 50 mM glycine-NaOH buffer (pH 9.0), 1 mM MnCl2, at 35°C) [Yoshida 2010b]; 13.3 s-1 for L-rhamnose (mutant enzyme S329F, in 50 mM glycine-NaOH buffer (pH 9.0), 1 mM MnCl2, at 35°C) [Yoshida 2010b]; 21.2 s-1 for D-allose (wild type enzyme, in 50 mM glycine-NaOH buffer (pH 9.0), 1 mM MnCl2, at 35°C) [Yoshida 2010b]; 53.6 s-1 for L-rhamnose (mutant enzyme S329L, in 50 mM glycine-NaOH buffer (pH 9.0), 1 mM MnCl2, at 35°C) [Yoshida 2010b]; 142 s-1 for L-rhamnose (mutant enzyme S329A, in 50 mM glycine-NaOH buffer (pH 9.0), 1 mM MnCl2, at 35°C) [Yoshida 2010b]; 224 s-1 for L-rhamnose (wild type enzyme, in 50 mM glycine-NaOH buffer (pH 9.0), 1 mM MnCl2, at 35°C) [Yoshida 2010b]; 16.8 s-1 for D-allose (wild type enzyme, pH and temperature not specified in the publication) [Yoshida 2013]; 24.5 s-1 for D-allose (mutant enzyme H101N, pH and temperature not specified in the publication) [Yoshida 2013]; 192 s-1 for L-rhamnose (mutant enzyme H101N, pH and temperature not specified in the publication) [Yoshida 2013]
kcat in Pseudomonas stutzeri: 374 s-1 for L-rhamnose (wild type enzyme, pH and temperature not specified in the publication) [Yoshida 2013]
kcat/KM in Pseudomonas stutzeri: 0.0027 mM-1 s-1 for D-ribose (mutant enzyme S329K, in 50 mM glycine-NaOH buffer (pH 9.0), 1 mM MnCl2, at 35°C) [Yoshida 2010b]; 0.0043 mM-1 s-1 for D-ribose (mutant enzyme S329F, in 50 mM glycine-NaOH buffer (pH 9.0), 1 mM MnCl2, at 35°C) [Yoshida 2010b]; 0.005 mM-1 s-1 for D-ribose (mutant enzyme S329L, in 50 mM glycine-NaOH buffer (pH 9.0), 1 mM MnCl2, at 35°C) [Yoshida 2010b]; 0.071 mM-1 s-1 for D-allose (mutant enzyme S329F, in 50 mM glycine-NaOH buffer (pH 9.0), 1 mM MnCl2, at 35°C) [Yoshida 2010b]; 0.081 mM-1 s-1 for D-allose (mutant enzyme S329K, in 50 mM glycine-NaOH buffer (pH 9.0), 1 mM MnCl2, at 35°C) [Yoshida 2010b]; 0.13 mM-1 s-1 for D-ribose (wild type enzyme, in 50 mM glycine-NaOH buffer (pH 9.0), 1 mM MnCl2, at 35°C) [Yoshida 2010b]; 0.2 mM-1 s-1 for D-ribose (mutant enzyme S329A, in 50 mM glycine-NaOH buffer (pH 9.0), 1 mM MnCl2, at 35°C) [Yoshida 2010b]; 0.27 mM-1 s-1 for D-allose (mutant enzyme S329L, in 50 mM glycine-NaOH buffer (pH 9.0), 1 mM MnCl2, at 35°C) [Yoshida 2010b]; 0.28 mM-1 s-1 for D-allose (mutant enzyme S329A, in 50 mM glycine-NaOH buffer (pH 9.0), 1 mM MnCl2, at 35°C) [Yoshida 2010b]; 0.41 mM-1 s-1 for L-rhamnose (mutant enzyme S329K, in 50 mM glycine-NaOH buffer (pH 9.0), 1 mM MnCl2, at 35°C) [Yoshida 2010b]; 0.47 mM-1 s-1 for D-allose (wild type enzyme, in 50 mM glycine-NaOH buffer (pH 9.0), 1 mM MnCl2, at 35°C) [Yoshida 2010b]; 0.55 mM-1 s-1 for L-rhamnose (mutant enzyme S329F, in 50 mM glycine-NaOH buffer (pH 9.0), 1 mM MnCl2, at 35°C) [Yoshida 2010b]; 6.8 mM-1 s-1 for L-rhamnose (mutant enzyme S329L, in 50 mM glycine-NaOH buffer (pH 9.0), 1 mM MnCl2, at 35°C) [Yoshida 2010b]; 7.7 mM-1 s-1 for L-rhamnose (mutant enzyme S329A, in 50 mM glycine-NaOH buffer (pH 9.0), 1 mM MnCl2, at 35°C) [Yoshida 2010b]; 11.6 mM-1 s-1 for L-rhamnose (wild type enzyme, in 50 mM glycine-NaOH buffer (pH 9.0), 1 mM MnCl2, at 35°C) [Yoshida 2010b]; 0.41 mM-1 s-1 for D-allose (mutant enzyme H101N, pH and temperature not specified in the publication) [Yoshida 2013]; 6.2 mM-1 s-1 for D-allose (wild type enzyme, pH and temperature not specified in the publication) [Yoshida 2013]; 20 mM-1 s-1 for L-rhamnose (mutant enzyme H101N, pH and temperature not specified in the publication) [Yoshida 2013]; 410 mM-1 s-1 for L-rhamnose (wild type enzyme, pH and temperature not specified in the publication) [Yoshida 2013]
Specific activity in Pseudomonas stutzeri: 140 µmol/min/mg [Leang 2004a]
Variants in Pseudomonas stutzeri: cross-linking of the enzyme with glutaraldehyde and L-lysine, for usage in production of D-allose from D-piscose, overview [Menavuvu 2006]; D327N (inactive mutant) [Yoshida 2010a]; S329K (inactive mutant) [Yoshida 2010a]; S329A (mutant showing reduced catalytic efficiency compared to the wild type enzyme) [Yoshida 2010b]; S329F (mutant showing reduced catalytic efficiency compared to the wild type enzyme) [Yoshida 2010b]; S329K (mutant showing reduced catalytic efficiency compared to the wild type enzyme) [Yoshida 2010b]; S329L (mutant showing reduced catalytic efficiency compared to the wild type enzyme) [Yoshida 2010b]; D327N (inactive) [Yoshida 2013]; H101N (the enzymatic activity of the mutant is decreased) [Yoshida 2013]
Subunits in Pseudomonas stutzeri: x * 42000, SDS-PAGE [Leang 2004a]; x * 43000, recombinant His-tagged enzyme, SDS-PAGE [Leang 2004b]; x * 43000, SDS-PAGE, x * 47681, recombinant His-tagged enzyme, MALDI-TOF mass spectrometry [Yoshida 2006]; tetramer (L-RhI has a large domain with a (beta/alpha)8 barrel fold and an additional small domain composed of seven alpha-helices, forming a homotetramer, crystal structure analysis) [Yoshida 2007]; homotetramer [Yoshida 2010a]
Molecular weight in Pseudomonas stutzeri: 42000 Da (x * 42000, SDS-PAGE) [Leang 2004a]; 43000 Da (x * 43000, recombinant His-tagged enzyme, SDS-PAGE) [Leang 2004b]; 43000 Da (x * 43000, SDS-PAGE, x * 47681, recombinant His-tagged enzyme, MALDI-TOF mass spectrometry) [Yoshida 2006]; 47681 Da (x * 43000, SDS-PAGE, x * 47681, recombinant His-tagged enzyme, MALDI-TOF mass spectrometry) [Yoshida 2006]
pH optimum in Pseudomonas stutzeri: 9 [Menavuvu 2006]
pH range in Pseudomonas stutzeri: 9 [Leang 2004a]
Temperature optimum in Pseudomonas stutzeri: 60 °C [Leang 2004a]; 30 °C (free enzyme) [Menavuvu 2006]; 60 °C (cross-linked enzyme) [Menavuvu 2006]
pH stability in Pseudomonas stutzeri: 5-11 (stable) [Leang 2004a]
Thermal stability in Pseudomonas stutzeri: 50 °C (stable below) [Leang 2004a]; 60 °C (up to, 10 min, cross-linked enzyme, stable) [Menavuvu 2006]
Stability in Pseudomonas stutzeri: the cross-linked enzyme shows a catalytic half-life of 2 months [Menavuvu 2006]
Crystal structure in Pseudomonas stutzeri: purified recombinant His-tagged L-RhI by hanging-drop vapour-diffusion method, 0.002 ml of 20 mg/ml protein in 20 mM Tris-HCl, pH 8.0, is mixed with 0.002 ml reservcoir solution containing 7-8% w/v PEG 20 000 and 50 mM MES buffer, pH 6.3, equilibration against 0.5 ml reservoir solution, X-ray diffraction structure determination and analysis at 2.0 A resolution [Yoshida 2006]; purified L-RhI alone and in complexes with L-rhamnose and D-allose, X-ray diffraction structure determination and analysis at 1.97-2.0 A resolution [Yoshida 2007]; the structures of Mn2+-bound L-rhamnose isomerase, of the mutant S329K in complex with D-psicose or L-rhamnose, and of the mutant D327N in complex with D-psicose or L-rhamnulose are determined at resolutions of 1.8, 1.6, 1.95, 1.9, and 1.7 A, respectively [Yoshida 2010a]; wild type and mutant enzymes S329F, S329K, S329L, and S329A in complex with L-rhamnose, D-psicose or D-allose, droplet vapor diffusion method, using 6-9.25% (w/v) polyethylene glycol 20000, 50 mM MES buffer, pH 6.1-6.3, at 20°C [Yoshida 2010b]; mutant enzyme H101N in complex with L-rhamnose and D-allose, vapor diffusion method, using 7-8% (w/v) polyethylene glycol 20000 and 50 mM MES buffer (pH 6.3) [Yoshida 2013]
Cloning in Pseudomonas stutzeri: expression in Escherichia coli JM 109 [Leang 2004a]; overexpression in Escherichia coli [Leang 2004b]; expression of His6-tagged enzyme in Escherichia coli [Yoshida 2006]; a plasmid, pOI-02, encoding the L-RhI gene, is used [Yoshida 2010a]
Purification in Pseudomonas stutzeri: recombinant [Leang 2004a]; recombinant His-tagged enzyme [Leang 2004b]; recombinant His6-tagged enzyme from Escherichia coli by nickel affinity chromatography and dialysis [Yoshida 2006]
Application in Pseudomonas stutzeri: synthesis L-xylose and L-lyxose production from xylitol using Alcaligenes 701B strain and immobilized L-rhamnose isomerase enzyme [Granstroem 2005]; synthesis (the enzyme, cross-linked with glutaraldehyde and L-lysine, is used to produce D-allose from D-piscose, which is derived from D-fructose by a recombinant D-tagatose 3-epimerase, in a bioreactor plan, method optimization, overview) [Menavuvu 2006]; industry (as D-allose and D-psicose are rare sugars, existing in small amounts in nature, Pseudomonas stutzeri L-rhamnose isomerase is exploited for industrial applications in rare sugar production) [Yoshida 2010a]; industry (industrial applications in rare sugar production) [Wu 2009]
Names used in Pseudomonas stutzeri: L-rhamnose isomerase [Yoshida 2006, Yoshida 2010a, Wu 2009]; L-RhI [Yoshida 2006, Yoshida 2007, Wu 2009, Yoshida 2010b, Yoshida 2013]; Rhamnose isomerase [Yoshida 2013]

Protein in Bacillus subtilis: studied in [Park 2014]; rhaA (O05264) [Bai 2015]
Substrates and products in Bacillus subtilis: D-allose <=> D-psicose [Park 2014, Bai 2015]; D-gulose <=> D-sorbose [Park 2014]; L-lyxose <=> L-xylulose [Park 2014]; L-Mannose <=> L-Fructose [Park 2014, Bai 2015]; L-Rhamnose <=> L-Rhamnulose [Park 2014, Bai 2015]; D-psicose <=> D-allose [Bai 2015]; D-ribose <=> D-ribulose [Bai 2015]
Metals and ions in Bacillus subtilis: Mn2+ (1 mM, 25fold increase in activity) [Park 2014]; Co2+ (1 mM, 10fold activiation) [Bai 2015]; Mg2+ (1 mM, 2.9fold activiation) [Bai 2015]; Mn2+ (1 mM, 47fold activation) [Bai 2015]
Inhibitors (-) in Bacillus subtilis: Ba2+ (1 mM, 68% inhibition) [Bai 2015]; Ca2+ (1 mM, 64% inhibition) [Bai 2015]; Cu2+ (1 mM, 45% inhibition) [Bai 2015]; K+ (1 mM, 68% inhibition) [Bai 2015]; Na+ (1 mM, 68% inhibition) [Bai 2015]; Na2B4O7 (1 mM, 90% inhibition) [Bai 2015]; NH4+ (1 mM, 67% inhibition) [Bai 2015]; Zn2+ (1 mM, 64% inhibition) [Bai 2015]
KM in Bacillus subtilis: 53 mM for L-rhamnose (pH 8.0, 60°C) [Park 2014]; 86 mM for L-Lyxose (pH 8.0, 60°C) [Park 2014]; 97 mM for L-Mannose (pH 8.0, 60°C) [Park 2014]; 0.49 mM for L-rhamnose (pH 8.5, 60°C) [Bai 2015]; 5.98 mM for D-allose (pH 8.5, 60°C) [Bai 2015]; 8 mM for L-Mannose (pH 8.5, 60°C) [Bai 2015]; 8.64 mM for D-ribose (pH 8.5, 60°C) [Bai 2015]
kcat in Bacillus subtilis: 37 s-1 for L-Mannose (pH 8.0, 60°C) [Park 2014]; 53 s-1 for L-Lyxose (pH 8.0, 60°C) [Park 2014]; 153 s-1 for L-rhamnose (pH 8.0, 60°C) [Park 2014]; 0.74 s-1 for D-allose (pH 8.5, 60°C) [Bai 2015]; 7.7 s-1 for L-rhamnose (pH 8.5, 60°C) [Bai 2015]; 10.5 s-1 for L-Mannose (pH 8.5, 60°C) [Bai 2015]; 30.7 s-1 for D-ribose (pH 8.5, 60°C) [Bai 2015]
kcat/KM in Bacillus subtilis: 0.38 mM-1 s-1 for L-Mannose (pH 8.0, 60°C) [Park 2014]; 0.62 mM-1 s-1 for L-Lyxose (pH 8.0, 60°C) [Park 2014]; 2.89 mM-1 s-1 for L-rhamnose (pH 8.0, 60°C) [Park 2014]; 0.12 mM-1 s-1 for D-allose (pH 8.5, 60°C) [Bai 2015]; 1.3 mM-1 s-1 for L-Mannose (pH 8.5, 60°C) [Bai 2015]; 3.6 mM-1 s-1 for D-ribose (pH 8.5, 60°C) [Bai 2015]; 15.75 mM-1 s-1 for L-rhamnose (pH 8.5, 60°C) [Bai 2015]
Specific activity in Bacillus subtilis: 0.47 µmol/min/mg (substrate L-allose, pH 8.0, 60°C) [Park 2014]; 0.92 µmol/min/mg (substrate L-mannose, pH 8.0, 60°C) [Park 2014]; 2.58 µmol/min/mg (substrate L-lyxose, pH 8.0, 60°C) [Park 2014]; 3.58 µmol/min/mg (substrate L-rhamnose, pH 8.0, 60°C) [Park 2014]
Subunits in Bacillus subtilis: tetramer (4 * 48600, SDS-PAGE, 4 * 49468, calculated from sequence) [Park 2014]; x * 48000, SDS-PAGE [Bai 2015]
Molecular weight in Bacillus subtilis: 194000 Da (gel filtration) [Park 2014]
pH optimum in Bacillus subtilis: 8 [Park 2014]
Temperature optimum in Bacillus subtilis: 60 °C [Park 2014]; 70 °C [Bai 2015]
Thermal stability in Bacillus subtilis: 70 °C (2 h, 53% residual activity) [Park 2014]; 60 °C (4 h, 85% residual activity) [Bai 2015]
Cloning in Bacillus subtilis: expression in Escherichia coli [Park 2014]; expression in Bacillus subtilis [Bai 2015]
Application in Bacillus subtilis: synthesis (40 g/l L-lyxose is produced from 100 g/l L-xylulose by the enzyme during 60 min, while 25 g/l L-mannose is produced from 100 g/l L-fructose in 80 min) [Park 2014]
Names used in Bacillus subtilis: RhaA [Park 2014]

Protein in Mesorhizobium loti: studied in [Takata 2011]
Substrates and products in Mesorhizobium loti: D-Allose -> ? [Takata 2011]; D-allose -> D-talose [Takata 2011]; D-Arabinose -> ? (slight activity) [Takata 2011]; D-Galactose -> ? (slight activity) [Takata 2011]; D-glucose -> ? (slight activity) [Takata 2011]; D-Lyxose -> ? (slight activity) [Takata 2011]; D-Mannose -> ? [Takata 2011]; D-Mannose -> ? (slight activity) [Takata 2011]; D-ribose -> D-ribulose [Takata 2011]; D-Ribose -> ? [Takata 2011]; D-talose -> D-allose (slight activity) [Takata 2011]; D-talose -> ? (slight activity) [Takata 2011]; L-Arabinose -> ? (slight activity) [Takata 2011]; L-galactose -> ? (slight activity) [Takata 2011]; L-lyxose <=> L-xylulose [Takata 2011]; L-lyxose <=> ? [Takata 2011]; L-Mannose -> L-Fructose [Takata 2011]; L-mannose -> ? [Takata 2011]; L-Rhamnose -> L-Rhamnulose (highest activity) [Takata 2011]; L-ribose -> ? (slight activity) [Takata 2011]; L-talose -> ? [Takata 2011]; L-xylulose <=> L-lyxose [Takata 2011]
Metals and ions in Mesorhizobium loti: Mn2+ (highest activity in the presence of Mn2+) [Takata 2011]
Inhibitors (-) in Mesorhizobium loti: EDTA (enzyme activity is lost after EDTA treatment) [Takata 2011]
KM in Mesorhizobium loti: 2-3.4 mM for L-Mannose (in 50 mM glycine-NaOH, pH 9.0, 1 mM MnCl2, at 60°C) [Takata 2011]; 5 mM for L-rhamnose (in 50 mM glycine-NaOH, pH 9.0, 1 mM MnCl2, at 60°C) [Takata 2011]; 5.25 mM for L-talose (in 50 mM glycine-NaOH, pH 9.0, 1 mM MnCl2, at 60°C) [Takata 2011]; 6.18 mM for D-ribose (in 50 mM glycine-NaOH, pH 9.0, 1 mM MnCl2, at 60°C) [Takata 2011]; 7.11 mM for D-allose (in 50 mM glycine-NaOH, pH 9.0, 1 mM MnCl2, at 60°C) [Takata 2011]; 23.5 mM for L-Lyxose (in 50 mM glycine-NaOH, pH 9.0, 1 mM MnCl2, at 60°C) [Takata 2011]
kcat in Mesorhizobium loti: 0.1 s-1 for D-ribose (in 50 mM glycine-NaOH, pH 9.0, 1 mM MnCl2, at 60°C) [Takata 2011]; 1.3 s-1 for D-allose (in 50 mM glycine-NaOH, pH 9.0, 1 mM MnCl2, at 60°C) [Takata 2011]; 7 s-1 for L-talose (in 50 mM glycine-NaOH, pH 9.0, 1 mM MnCl2, at 60°C) [Takata 2011]; 10 s-1 for L-Mannose (in 50 mM glycine-NaOH, pH 9.0, 1 mM MnCl2, at 60°C) [Takata 2011]; 50.5 s-1 for L-rhamnose (in 50 mM glycine-NaOH, pH 9.0, 1 mM MnCl2, at 60°C) [Takata 2011]; 73.8 s-1 for L-Lyxose (in 50 mM glycine-NaOH, pH 9.0, 1 mM MnCl2, at 60°C) [Takata 2011]
kcat/KM in Mesorhizobium loti: 0.2 mM-1 s-1 for D-allose (in 50 mM glycine-NaOH, pH 9.0, 1 mM MnCl2, at 60°C) [Takata 2011]; 0.4 mM-1 s-1 for L-Mannose (in 50 mM glycine-NaOH, pH 9.0, 1 mM MnCl2, at 60°C) [Takata 2011]; 0.8 mM-1 s-1 for D-ribose (in 50 mM glycine-NaOH, pH 9.0, 1 mM MnCl2, at 60°C) [Takata 2011]; 1.3 mM-1 s-1 for L-talose (in 50 mM glycine-NaOH, pH 9.0, 1 mM MnCl2, at 60°C) [Takata 2011]; 3.1 mM-1 s-1 for L-Lyxose (in 50 mM glycine-NaOH, pH 9.0, 1 mM MnCl2, at 60°C) [Takata 2011]; 10.1 mM-1 s-1 for L-rhamnose (in 50 mM glycine-NaOH, pH 9.0, 1 mM MnCl2, at 60°C) [Takata 2011]
Subunits in Mesorhizobium loti: x * 46946, calculated from amino acid sequence [Takata 2011]
Molecular weight in Mesorhizobium loti: 46946 Da (x * 46946, calculated from amino acid sequence) [Takata 2011]
pH optimum in Mesorhizobium loti: 9 [Takata 2011]
Temperature optimum in Mesorhizobium loti: 60 °C [Takata 2011]
pH stability in Mesorhizobium loti: 5-11 (the enzyme remains stable after 24 h over a broad pH range from pH 5.0-11.0) [Takata 2011]
Thermal stability in Mesorhizobium loti: 50 °C (after incubation at 50°C in glycine-NaOH buffer (pH 9.0) for 1 h, approximately 70% of enzyme activity is retained) [Takata 2011]; 50 °C (after incubation at 50°C in glycineNaOH buffer (pH 9.0) for 1 h, approximately 70% of enzyme activity is retained) [Takata 2011]
Cloning in Mesorhizobium loti: expressed in Escherichia coli JM109 cells [Takata 2011]
Purification in Mesorhizobium loti: Ni-NTA column chromatography [Takata 2011]
Names used in Mesorhizobium loti: L-RhI [Takata 2011]

Protein in Thermotoga maritima: studied in [Park 2010]
Substrates and products in Thermotoga maritima: D-allose <=> D-psicose [Park 2010]; D-gulose <=> D-sorbose [Park 2010]; D-ribose <=> D-ribulose [Park 2010]; L-fructose <=> L-mannose [Park 2010]; L-lyxose <=> L-xylulose [Park 2010]; L-Mannose <=> L-Fructose [Park 2010]; L-Rhamnose <=> L-Rhamnulose (highest specific activity) [Park 2010]; L-xylulose <=> L-lyxose [Park 2010]; no activity is observed with D-ribose 5-phosphate, D-glucose 6-phosphate and D-mannose 6-phosphate [Park 2010]
Metals and ions in Thermotoga maritima: Mn2+ (enzyme activity is the highest with Mn2+, the optimal Mn2+ concentration is 1 mM (6.7fold increase activity relative to no treatment)) [Park 2010]
KM in Thermotoga maritima: 37 mM for L-rhamnose (purified enzyme, at 85°C for 10 min in 50 mM EPPS buffer (pH 8.0)) [Park 2010]; 69 mM for L-Lyxose (purified enzyme, at 85°C for 10 min in 50 mM EPPS buffer (pH 8.0)) [Park 2010]; 76 mM for L-Mannose (purified enzyme, at 85°C for 10 min in 50 mM EPPS buffer (pH 8.0)) [Park 2010]; 111 mM for L-xylulose (purified enzyme, at 85°C for 10 min in 50 mM EPPS buffer (pH 8.0)) [Park 2010]; 123 mM for L-Fructose (purified enzyme, at 85°C for 10 min in 50 mM EPPS buffer (pH 8.0)) [Park 2010]
kcat in Thermotoga maritima: 146 s-1 for L-rhamnose (purified enzyme, at 85°C for 10 min in 50 mM EPPS buffer (pH 8.0)) [Park 2010]; 274 s-1 for L-Fructose (purified enzyme, at 85°C for 10 min in 50 mM EPPS buffer (pH 8.0)) [Park 2010]; 281 s-1 for L-xylulose (purified enzyme, at 85°C for 10 min in 50 mM EPPS buffer (pH 8.0)) [Park 2010]; 442 s-1 for L-Mannose (purified enzyme, at 85°C for 10 min in 50 mM EPPS buffer (pH 8.0)) [Park 2010]; 462 s-1 for L-Lyxose (purified enzyme, at 85°C for 10 min in 50 mM EPPS buffer (pH 8.0)) [Park 2010]
kcat/KM in Thermotoga maritima: 2.23 mM-1 s-1 for L-Fructose (purified enzyme, at 85°C for 10 min in 50 mM EPPS buffer (pH 8.0)) [Park 2010]; 2.55 mM-1 s-1 for L-xylulose (purified enzyme, at 85°C for 10 min in 50 mM EPPS buffer (pH 8.0)) [Park 2010]; 5.82 mM-1 s-1 for L-Mannose (purified enzyme, at 85°C for 10 min in 50 mM EPPS buffer (pH 8.0)) [Park 2010]; 6.72 mM-1 s-1 for L-Lyxose (purified enzyme, at 85°C for 10 min in 50 mM EPPS buffer (pH 8.0)) [Park 2010]; 39.36 mM-1 s-1 for L-rhamnose (purified enzyme, at 85°C for 10 min in 50 mM EPPS buffer (pH 8.0)) [Park 2010]
Specific activity in Thermotoga maritima: 0.5 µmol/min/mg (using D-gulose as substrate, purified enzyme, at 85°C for 10 min in 50 mM EPPS buffer (pH 8.0)) [Park 2010]; 1.1 µmol/min/mg (using D-psicose as substrate, purified enzyme, at 85°C for 10 min in 50 mM EPPS buffer (pH 8.0)) [Park 2010]; 2.8 µmol/min/mg (using D-ribose as substrate, purified enzyme, at 85°C for 10 min in 50 mM EPPS buffer (pH 8.0)) [Park 2010]; 5.1 µmol/min/mg (using L-fructose as substrate, purified enzyme, at 85°C for 10 min in 50 mM EPPS buffer (pH 8.0)) [Park 2010]; 5.3 µmol/min/mg (using D-gulose as substrate, purified enzyme, at 85°C for 10 min in 50 mM EPPS buffer (pH 8.0)) [Park 2010]; 6.7 µmol/min/mg (using D-allose as substrate, purified enzyme, at 85°C for 10 min in 50 mM EPPS buffer (pH 8.0)) [Park 2010]; 6.8 µmol/min/mg (using D-ribulose as substrate, purified enzyme, at 85°C for 10 min in 50 mM EPPS buffer (pH 8.0)) [Park 2010]; 8.6 µmol/min/mg (using L-xylulose as substrate, purified enzyme, at 85°C for 10 min in 50 mM EPPS buffer (pH 8.0)) [Park 2010]; 15 µmol/min/mg (using L-mannose as substrate, purified enzyme, at 85°C for 10 min in 50 mM EPPS buffer (pH 8.0)) [Park 2010]; 20 µmol/min/mg (using L-lyxose as substrate, purified enzyme, at 85°C for 10 min in 50 mM EPPS buffer (pH 8.0)) [Park 2010]; 55 µmol/min/mg (using L-rhamnose as substrate, purified enzyme, at 85°C for 10 min in 50 mM EPPS buffer (pH 8.0)) [Park 2010]
Subunits in Thermotoga maritima: tetramer (4 * 46000, SDS-PAGE) [Park 2010]; tetramer (4 * 45527, calculated from amino acid sequence) [Park 2010]
Molecular weight in Thermotoga maritima: 45527 Da (4 * 45527, calculated from amino acid sequence) [Park 2010]; 46000 Da (4 * 46000, SDS-PAGE) [Park 2010]; 184000 Da (gel filtration) [Park 2010]
pH range in Thermotoga maritima: 8 [Park 2010]
Temperature optimum in Thermotoga maritima: 85 °C [Park 2010]
Thermal stability in Thermotoga maritima: 75-95 °C (the half-lives of the enzyme at 75°C, 80°C, 85°C, 90°C and 95°C are 773 h, 347 h, 187 h, 118 h, and 65 h, respectively) [Park 2010]
Cloning in Thermotoga maritima: expressed in Escherichia coli ER2566 cells [Park 2010]
Purification in Thermotoga maritima: His-Trap column chromatography [Park 2010]
Names used in Thermotoga maritima: RhaA [Park 2010]

References:
[Leang 2004a] Leang, K.; Takada, G.; Ishimura, A.; Okita, M.; Izumori, K. Cloning, nucleotide sequence, and overexpression of the L-rhamnose isomerase gene from Pseudomonas stutzeri in Escherichia coli (2004), Appl. Environ. Microbiol., 70, 3298-3304.
[Leang 2004b] Leang, K.; Takada, G.; Fukai, Y.; Morimoto, K.; Granstrom, T.B.; Izumori, K. Novel reactions of L-rhamnose isomerase from Pseudomonas stutzeri and its relation with D-xylose isomerase via substrate specificity (2004), Biochim. Biophys. Acta, 1674, 68-77.
[Granstroem 2005] Granstroem, T.B.; Takata, G.; Morimoto, K.; Leisola, M.; Izumori, K. L-Xylose and L-lyxose production from xylitol using Alcaligenes 701B strain and immobilized L-rhamnose isomerase enzyme (2005), Enzyme Microb. Technol., 36, 976-981.
[Yoshida 2006] Yoshida, H.; Wayoon, P.; Takada, G.; Izumori, K.; Kamitori, S. Crystallization and preliminary X-ray diffraction studies of L-rhamnose isomerase from Pseudomonas stutzeri (2006), Acta Crystallogr. Sect. F, 62, 550-552.
[Menavuvu 2006] Menavuvu, B.T.; Poonperm, W.; Leang, K.; Noguchi, N.; Okada, H.; Morimoto, K.; Granstroem, T.B.; Takada, G.; Izumori, K. Efficient biosynthesis of D-allose from D-psicose by cross-linked recombinant L-rhamnose isomerase: separation of product by ethanol crystallization (2006), J. Biosci. Bioeng., 101, 340-345.
[Yoshida 2007] Yoshida, H.; Yamada, M.; Ohyama, Y.; Takada, G.; Izumori, K.; Kamitori, S. The structures of L-rhamnose isomerase from Pseudomonas stutzeri in complexes with L-rhamnose and D-allose provide insights into broad substrate specificity (2007), J. Mol. Biol., 365, 1505-1516.
[Yoshida 2010a] Yoshida, H.; Yamaji, M.; Ishii, T.; Izumori, K.; Kamitori, S. Catalytic reaction mechanism of Pseudomonas stutzeri L-rhamnose isomerase deduced from X-ray structures (2010), FEBS J., 277, 1045-1057.
[Wu 2009] Wu, R.; Xie, H.; Mo, Y.; Cao, Z. Broad substrate specificity and catalytic mechanism of Pseudomonas stutzeri L-rhamnose isomerase: insights from QM/MM molecular dynamics simulations (2009), J. Phys. Chem. A, 113, 11595-11603.
[Takata 2011] Takata, G.; Uechi, K.; Taniguchi, E.; Kanbara, Y.; Yoshihara, A.; Morimoto, K.; Izumori, K. Characterization of Mesorhizobium loti L-rhamnose isomerase and its application to L-talose production (2011), Biosci. Biotechnol. Biochem., 75, 1006-1009.
[Park 2010] Park, C.S.; Yeom, S.J.; Lim, Y.R.; Kim, Y.S.; Oh, D.K. Characterization of a recombinant thermostable L-rhamnose isomerase from Thermotoga maritima ATCC 43589 and its application in the production of L-lyxose and L-mannose (2010), Biotechnol. Lett., 32, 1947-1953.
[Yoshida 2010b] Yoshida, H.; Takeda, K.; Izumori, K.; Kamitori, S. Elucidation of the role of Ser329 and the C-terminal region in the catalytic activity of Pseudomonas stutzeri L-rhamnose isomerase (2010), Protein Eng. Des. Sel., 23, 919-927.
[Yoshida 2013] Yoshida, H.; Yoshihara, A.; Teraoka, M.; Yamashita, S.; Izumori, K.; Kamitori, S. Structure of L-rhamnose isomerase in complex with L-rhamnopyranose demonstrates the sugar-ring opening mechanism and the role of a substrate sub-binding site (2013), FEBS Open Bio, 3, 35-40.
[Park 2014] Park, C. Characterization of a recombinant L-rhamnose isomerase from Bacillus subtilis and its application on production of L-lyxose and L-mannose (2014), Biotechnol. Bioprocess Eng., 19, 18-25 .
[Bai 2015] Bai, W.; Shen, J.; Zhu, Y.; Men, Y.; Sun, Y.; Ma, Y. Characteristics and kinetic properties of L-rhamnose isomerase from Bacillus subtilis by isothermal titration calorimetry for the production of D-allose (2015), Food Sci. Technol. Res., 21, 13-22 .